Plot of top 5 Reactome pathways using cnetplot function
Family-Based GWAS of Cognitive Endophenotypes Reveals Genetic Architecture of Memory and Executive Function in Alzheimer’s Disease. Kesheng Wang, et al. Curr Issues Mol Biol. 2026 May;48(5). PMC13204772, F6

Plot of top 5 Reactome pathways using cnetplot function. Nodes represent genes (gray) and enriched Reactome pathways (orange), with edges indicating gene membership within pathways. Node size reflects the number of contributing genes per pathway

Candidate Homo sapiens genes, from OCR of the figure and alias matching: ERBB2, ERBB4, PTK6, NRG1, SHC1, NRG3, NCSTN
